Reaction: NADH (MNXM10) + 2-methoxy-6-all-trans-hexaprenyl-1,4-benzoquinone (MNXM1370739) + H(+) (MNXM1) = 2-methoxy-6-(all-trans-hexaprenyl)benzene-1,4-diol (MNXM5473) + NAD(+) (MNXM8)
Mass and charge balanced.
Compounds:
- NADH (MNXM10; chebi:57945), C21H27N7O14P2, charge -2, SMILES NC(=O)C1=CN([C@@H]2O[C@H](COP(=O)([O-])OP(=O)([O-])OC[C@H]3O[C@@H](N4C=NC5=C4N=CN=C5N)[C@H](O)[C@@H]3O)[C@@H](O)[C@H]2O)C=CC1
- 2-methoxy-6-all-trans-hexaprenyl-1,4-benzoquinone (MNXM1370739; chebi:27752), C37H54O3, charge 0, SMILES COC1=CC(=O)C=C(C/C=C(\C)CC/C=C(\C)CC/C=C(\C)CC/C=C(\C)CC/C=C(\C)CCC=C(C)C)C1=O
- H(+) (MNXM1; mnx:PROTON), H, charge 1, SMILES [H+]
- 2-methoxy-6-(all-trans-hexaprenyl)benzene-1,4-diol (MNXM5473; chebi:61472), C37H56O3, charge 0, SMILES COC1=C(O)C(C/C=C(\C)CC/C=C(\C)CC/C=C(\C)CC/C=C(\C)CC/C=C(\C)CCC=C(C)C)=CC(O)=C1
- NAD(+) (MNXM8; chebi:57540), C21H26N7O14P2, charge -1, SMILES NC(=O)C1=CC=C[N+]([C@@H]2O[C@H](COP(=O)([O-])OP(=O)([O-])OC[C@H]3O[C@@H](N4C=NC5=C4N=CN=C5N)[C@H](O)[C@@H]3O)[C@@H](O)[C@H]2O)=C1

The same reaction in each source database:
- ModelSEED: NADH + H+ + 2-Hexaprenyl-6-methoxy-1,4-benzoquinone = NAD + 2-methoxy-6-all trans-hexaprenyl-2-methoxy-1,4-benzoquinol

Names: quinone reductase; DT-diaphorase; NAD(P)H dehydrogenase; NAD(P)H dehydrogenase (quinone); NAD(P)H menadione reductase; NAD(P)H-quinone dehydrogenase; NAD(P)H-quinone oxidoreductase; NAD(P)H2 dehydrogenase (quinone); NAD(P)H: (quinone-acceptor)oxidoreductase; NAD(P)H: menadione oxidoreductase; NAD(P)H:(quinone-acceptor) oxidoreductase; NAD(P)H:quinone oxidoreductase; NADH-menadione reductase; NQO1; NQOR-RXN.c.metaexp.2-HEXAPRENYL-6-METHOXY-14-BENZOQUINOL_CPD-11655_NAD_NADH; QR1; dehydrogenase, reduced nicotinamide adenine dinucleotide (phosphate, quinone); diaphorase; flavoprotein NAD(P)H-quinone reductase; menadione oxidoreductase; menadione reductase; naphthoquinone reductase; p-benzoquinone reductase; phylloquinone reductase; reduced NAD(P)H dehydrogenase; reduced nicotinamide-adenine dinucleotide (phosphate) dehydrogenase; viologen accepting pyridine nucleotide oxidoreductase; vitamin K reductase; vitamin-K reductase; NQOR-RXN.d.metaexp.2-HEXAPRENYL-6-METHOXY-14-BENZOQUINOL_CPD-11655_NAD_NADH
EC numbers: 1.6.5.2 (NAD(P)H dehydrogenase (quinone))
Source identifiers: ModelSEED rxn36782, ModelSEED rxn36855
MetaNetX MNXR182022
